Healthy mind in a healthy body: Effects of arteriosclerosis and other risk factors on cognitive aging and dementia
A healthy mind in a healthy body: Effects of arteriosclerosis and other risk factors on cognitive aging and dementia. Monica Fabiani, et al. Psychol Learn Motiv. ;77:69-123. PMC10153623, F9

Acute stress is detected by the amygdala, which sends signals to the hypothalamus to activate the two stress response systems. The hypothalamus stimulates the sympathetic branch of the autonomic nervous system (sympatho-adrenal-medullary axis). This direct pathway from the hypothalamus to the medulla of the adrenal glands causes rapid release of catecholamines (epinephrine and norepinephrine) using synaptic mechanisms in what is known as the fight-or-flight response. These effects stop approximately 10min after the cessation of the stressor. In the parasympathetic division of the autonomic nervous system, the slower acting hypothalamic-pituitary-adrenal (HPA) axis relies on a hormonal-based signaling cascade. The hypothalamus releases corticotrophin-releasing factor (CRF), which travels through the pituitary portal system to the pituitary gland and stimulates it to release adrenocorticotropic hormone (ACTH). ACTH then stimulates the adrenal cortex to produce cortisol, which initially increases access to energy stores for the body to use during the stress response. The hypothalamus and pituitary glands have cortisol receptors that create a negative feedback loop. When stimulated, CRF and ACTH production is suppressed, thus reversing the effects. These initial effects begin roughly 10–15min after stressor onset and continue for hours past stressor cessation, in order to restore system-wide homeostasis. This figure was created using items from BioIcons.com and smart.servier.com under the Creative Commons Attribution 3.0 Unported License.

Possible Homo sapiens genes, matched automatically to the figure's text: FASTK, FOXD3-AS1, SEMA6A, HPSE, CRH, C1QL1, POMC, CD36, FAT1
